25S rRNA (adenine645-N1)-methyltransferase
EC 2.1.1.287
Class: Transferases > Transferring one-carbon groups > Methyltransferases
Systematic name: S-adenosyl-L-methionine:25S rRNA (adenine645-N1)-methyltransferase
Also called: 25S rRNA m1A645 methyltransferase; Rrp8

Reaction:
- S-adenosyl-L-methionine + adenine645 in 25S rRNA = S-adenosyl-L-homocysteine + N1-methyladenine645 in 25S rRNA

Reactions in KEGG:
- S-Adenosyl-L-methionine + Adenine in rRNA <=> S-Adenosyl-L-homocysteine + N1-Methyladenine in rRNA (R10497)

Substrates:
- S-adenosyl-L-methionine; adenine645 in 25S rRNA

Products:
- S-adenosyl-L-homocysteine; N1-methyladenine645 in 25S rRNA

Comment:
- The enzyme is found in eukaryotes. The adenine position refers to rRNA in the yeast Saccharomyces cerevisiae, in which the enzyme is important for ribosome biogenesis.

Orthologs:
- ribosomal RNA-processing protein 8 (RRP8, K14850): human RRP8; budding yeast RRP8; Arabidopsis AT5G40530

History:
- EC 2.1.1.287 created 2013

References:
- Peifer C et al. Yeast Rrp8p, a novel methyltransferase responsible for m1A 645 base modification  of 25S rRNA. Nucleic Acids Res 41:1151-63 (2013) PMID:23180764
